MNXR157578: Galactolipid galactosyltransferase(20:5(5Z,8Z,11Z,14Z,17Z)/16:2(9Z,12Z))

Reaction: 1,2-Diacyl-sn-glycerol(20:5(5Z,8Z,11Z,14Z,17Z)/16:3(6Z,9Z,12Z)) (MNXM1091566) + Digalactosyl-diacylglycerol(20:5(5Z,8Z,11Z,14Z,17Z)/16:2(9Z,12Z)) (MNXM1092846) = 1,2-Diacyl-3-O-galactosyl-sn-glycerol(20:5(5Z,8Z,11Z,14Z,17Z)/16:2(9Z,12Z)) (MNXM1093379) + 1,2-Diacyl-3-O-galactosyl-sn-glycerol(20:5(5Z,8Z,11Z,14Z,17Z)/16:3(6Z,9Z,12Z)) (MNXM1093380)
Not balanced or not checked.
Compounds:
- 1,2-Diacyl-sn-glycerol(20:5(5Z,8Z,11Z,14Z,17Z)/16:3(6Z,9Z,12Z)) (MNXM1091566; biggM:12dgr205n3163n4)
- Digalactosyl-diacylglycerol(20:5(5Z,8Z,11Z,14Z,17Z)/16:2(9Z,12Z)) (MNXM1092846; biggM:dgdg205n3162n4)
- 1,2-Diacyl-3-O-galactosyl-sn-glycerol(20:5(5Z,8Z,11Z,14Z,17Z)/16:2(9Z,12Z)) (MNXM1093379; biggM:mgdg205n3162n4)
- 1,2-Diacyl-3-O-galactosyl-sn-glycerol(20:5(5Z,8Z,11Z,14Z,17Z)/16:3(6Z,9Z,12Z)) (MNXM1093380; biggM:mgdg205n3163n4)

The same reaction in each source database:
- BiGG GGGT_EPA_HDDE_16_h (Galactolipid galactosyltransferase(20:5(5Z,8Z,11Z,14Z,17Z)/16:2(9Z,12Z))): Digalactosyl-diacylglycerol(20:5(5Z,8Z,11Z,14Z,17Z)/16:2(9Z,12Z)) + 1,2-Diacyl-sn-glycerol(20:5(5Z,8Z,11Z,14Z,17Z)/16:3(6Z,9Z,12Z)) = 1,2-Diacyl-3-O-galactosyl-sn-glycerol(20:5(5Z,8Z,11Z,14Z,17Z)/16:2(9Z,12Z)) + 1,2-Diacyl-3-O-galactosyl-sn-glycerol(20:5(5Z,8Z,11Z,14Z,17Z)/16:3(6Z,9Z,12Z))
